Organism: Trimeresurus stejnegeri
EC: 3.1.1.4
Specific function: Snake venom phospholipase A2 (PLA2) that shows a moderate inhibition of ADP-induced human platelet aggregation when tested on platelet rich plasma. Exhibits high hydrolytic activities and prefers the anionic micelles (dPPC with deoxycholate) to the zwitterionic micelles (dPPC with Triton X-100). PLA2 catalyzes the calcium-dependent hydrolysis of the 2-acyl groups in 3-sn-phosphoglycerides.
Domains: Phospholip_A2_1 (PF00068)

Associated metabolites
Triton X-100

Gene Ontology
Biological process: phospholipid metabolic process; lipid catabolic process; arachidonic acid secretion
Cellular component: extracellular region
Molecular function: calcium ion binding; phospholipase A2 activity; toxin activity; phospholipase A2 activity (consuming 1,2-dipalmitoylphosphatidylcholine); phospholipase A2 activity consuming 1,2-dioleoylphosphatidylethanolamine)

References
PMID 12959640

Protein: Acidic phospholipase A2 Ts-A1 (UniProt Q6H3D0, HMDBP14598); also called svPLA2, Phosphatidylcholine 2-acylhydrolase